Pathway figure: Roles of Ubiquitination in Pathogenesis of Influenza Virus Infection
Paper: The Roles of Ubiquitination in Pathogenesis of Influenza Virus Infection. Eun-Sook Park, et al. Int J Mol Sci. 2022 May;23(9):4593. PMC9105177, F2
Candidate Homo sapiens genes, from OCR of the figure and alias matching: TRIM25, CTD, MAVS, TBK1, IRF3
Candidate Mus musculus genes, from OCR of the figure and alias matching: Trim25, Mavs, Tbk1, Irf3

Caption: The influenza virus evasion mechanism through ubiquitin modulation of host cell proteins. The IAV recognition signaling pathway, triggered by the innate immune sensor RIG-I represented. (A). The RIG-I binds to the viral RNA (e.g., the 5′ppp RNA) and undergoes a conformational change that opens CARD domains. The CARD domain is then activated by ubiquitination, catalyzed by either TRIM25 or Riplet E3 ligases. (B). After viral RNA detection, RIG-I recruits MAVS to activate the TBK1-IKKϵ complex, which is needed for the activation of IRF3. The IRF3 then translocates to the nucleus and induces type I IFNs. The IAV NS1 suppresses the TRIM25 or Riplet-mediated ubiquitination of RIG-I caspase. The NS1 RBD from 1918 H1N1 strain inhibits RIG-I ubiquitination. Highly pathogenic PB1-F2 protein from 1918 H1N1 strain also antagonizes IFN production by proteasomal-mediated degradation of DDX3. This illustration was created with BioRender.com.
